Reactions and enzymes of one metabolic pathway
1. erythromycin D + NADPH + H+ + O2 = erythromycin C + NADP+ + H2O
   enzyme: erythromycin 12-hydroxylase (EC 1.14.13.154)
   note: natural substrates
   ids: KEGG R05522; MetaCyc RXN-12925; BRENDA BR49864
2. S-adenosyl-L-methionine + erythromycin D = S-adenosyl-L-homocysteine + erythromycin B
   enzyme: erythromycin 3''-O-methyltransferase (EC 2.1.1.254)
   note: EryG: O-methyl transferase; natural substrates
   ids: KEGG R05532; MetaCyc RXN-12924; BRENDA BR50050
3. S-adenosyl-L-methionine + erythromycin C = S-adenosyl-L-homocysteine + erythromycin A
   enzyme: erythromycin 3''-O-methyltransferase (EC 2.1.1.254)
   note: EryG: O-methyltransferase; natural substrates
   ids: KEGG R05520; MetaCyc RXN-12923; BRENDA BR49887
4. erythromycin B + NADPH + H+ + O2 = erythromycin A + NADP+ + H2O
   enzyme: erythromycin 12-hydroxylase (EC 1.14.13.154)
   note: The enzyme hydroxylates the C12 position of the macrolactone ring of erythromycin, converting |FRAME: CPD-13806| and |FRAME: CPD-13805| to |FRAME: CPD-13951| and |FRAME: CPD-13804|, respectively |CITS: [8416893]|.; natural substrates
   ids: KEGG R05521; MetaCyc RXN-12926; BRENDA BS416979
Gene names in square brackets are Swiss-Prot proteins with that EC number.

Pathway: erythromycin A biosynthesis (MetaCyc pathway; reactions matched in BKMS-react)